# Tigecycline (JAN/USP)
KEGG drug D01079
Also called: Tygacil (TN)

Properties:
Formula: C29H39N5O8
Exact mass: 585.2799
Mol weight: 585.65

Efficacy:
Antibacterial, Protein biosynthesis inhibitor

Targets:
30S ribosomal subunit

Pathways of the targets:
Ribosome (ko03010)

Class:
Antibacterial
DG01197  Tetracycline antibiotic

Classification:
Anatomical Therapeutic Chemical (ATC) classification > J ANTIINFECTIVES FOR SYSTEMIC USE > J01 ANTIBACTERIALS FOR SYSTEMIC USE > J01A TETRACYCLINES > J01AA Tetracyclines > J01AA12 Tigecycline
USP drug classification > Antibacterials > Antibacterials, Other > Tigecycline
Therapeutic category of drugs in Japan > 6  Agents against pathologic organisms and parasites > 61  Antibiotics > 612  Acting mainly on gram-negative bacteria > 6129  Others
Drug groups > Antibacterial > DG01197  Tetracycline antibiotic
Drug classes > Antibacterial > DG01197  Tetracycline antibiotic
Antimicrobials > Antibacterials > Protein biosynthesis inhibitor > Tetracycline
Antimicrobials abbreviations > Antibacterials > Protein biosynthesis inhibitor > Tetracycline
New drug approvals in the USA [br08319.html] > New molecular entities and new therapeutic biological products
New drug approvals in Europe [br08329.html] > European public assessment reports (EPAR) authorised medicine
New drug approvals in Japan [br08318.html] > Drugs with new active ingredients
New drug approvals in the USA, Europe and Japan [br08328.html] > Approval dates by FDA, EMA and PMDA

Comment:
Tetracycline, Glycylcycline
Same as: C12012
Therapeutic category: 6129
ATC code: J01AA12
Product: D01079<JP/US>

Cross-references:
CAS: 220620-09-7
PubChem: 7848142
ChEBI: 149836
PDB-CCD: T1C[PDBj]
LigandBox: D01079
